Drug: Efruxifermin (USAN)
KEGG drug D11868

Properties
Formula: C4090H6330N1126O1254S24
Exact mass: 92051.9464
Mol weight: 92108.42
Type: Peptide
Sequence: MDKTHTCPPC PAPELLGGPS VFLFPPKPKD TLMISRTPEV TCVVVDVSHE DPEVKFNWYV DGVEVHNAKT KPREEQYNST YRVVSVLTVL HQDWLNGKEY KCKVSNKALP APIEKTISKA KGQPREPQVY TLPPSRDELT KNQVSLTCLV KGFYPSDIAV EWESNGQPEN NYKTTPPVLD SDGSFFLYSK LTVDKSRWQQ GNVFSCSVMH EALHNHYTQK SLSLSPGKGG GGSGGGGSGG GGSHPIPDSS PLLQFGGQVR QRYLYTDDAQ QTEAHLEIRE DGTVGGAADQ SPESLLQLKA LKPGVIQILG VKTSRFLCQR PDGALYGSLH FDPEACSFRE RLLEDGYNVY QSEAHGLPLH LPGNKSPHRD PAPRGPARFL PLPGLPPAPP EPPGILAPQP PDVGSSDPLS MVGGSQGRSP SYES (Disulfide bridge: 7-7', 10-10', 42-102, 148-206, 318-336, 42'-102', 148'-206', 318'-336')

Efficacy
Fibroblast growth factor replacement

Targets
FGF21

Classification
Target-based classification of drugs > Cytokines and receptors > Cytokines > Growth factors (RTK-binding) > FGF21

Comment
Treatment of nonalcoholic steatohepatitis (NASH)

Cross-references
CAS: 2375240-92-7
